FGF signaling pathway

Organism: Homo sapiens
Source: NCI-Nature Pathway Interaction Database fgf_pathway

Outcomes:
- MAPKKK cascade: inhibitors (-): FGFR1-FGF complex/Sef
- MAPKKK cascade: activated by: GRB2/SOS1/SHC/FRS2/FGFR/FGF/Syndecan-2 {active}
- cytoskeleton organization: activated by: CAMKIIA (CAMK2A) {active, O-phospho-L-threonine at 286}
- negative regulation of apoptosis: activated by: FGFR2b/FGF1/PAK4/GRB2
- degradation: activated by: FGFR/FGF/Syndecan-2/FRS2/Cbl/GRB2/SOS1/SHC {inactive}
- degradation: activated by: FGFR/FGF/Syndecan-2/FRS2/Sprouty2/Cbl {inactive}
- negative regulation of receptor internalization: activated by: FGFR-FGF2 complex/N-cadherin
- cell migration: activated by: FGFR1-FGF complex/Src/Cortactin

Steps (the source gives no order; links and order are inferred where one step's product is used by another):

Step 1: Complex assembly
Equation: Frs2 + FGFR/FGF/Syndecan-2 {active} -> FGFR/FGF/Syndecan-2/FRS2 {active}
Where:
  FGFR/FGF/Syndecan-2 {active} = complex of 2 FGFR (FGFR3), 2 FGF (FGFR2), Syndecan-2 (SDC2)
  FGFR/FGF/Syndecan-2/FRS2 {active} = complex of 2 FGFR (FGFR3), 2 FGF (FGFR2), Frs2 {O4'-phospho-L-tyrosine}, Syndecan-2 (SDC2)
Evidence (PubMed): 15863030, 19652666
Next: step 9, step 2, step 18, step 8

Step 2: Complex assembly
Equation: Grb2 [cytoplasm] + SHP2 (PTPN11) [cytoplasm] + GAB1 [cytoplasm] + FGFR/FGF/Syndecan-2/FRS2 {active} -> SHP2/GAB/GRB2/FRS2/FGFR/FGF/Syndecan-2 {form 2}
Where:
  SHP2/GAB/GRB2/FRS2/FGFR/FGF/Syndecan-2 {form 2} = complex of 2 FGFR (FGFR3), SHP2 (PTPN11) {O4'-phospho-L-tyrosine}, GAB1 {O4'-phospho-L-tyrosine at 446, O4'-phospho-L-tyrosine at 472, O4'-phospho-L-tyrosine at 589}, 2 FGF (FGFR2), Frs2 {O4'-phospho-L-tyrosine}, Syndecan-2 (SDC2), Grb2
Evidence (PubMed): 14534538, 11353842, 15569927, 9045692
Next: step 3

Step 3
Equation: PI3K {inactive} -> PI3K {active, form 1}
Enzyme or catalyst: SHP2/GAB/GRB2/FRS2/FGFR/FGF/Syndecan-2 {form 2}
Where:
  PI3K {inactive} = complex of P110-alpha (PIK3CA), PIK3R1
  PI3K {active, form 1} = complex of P110-alpha (PIK3CA), PIK3R1
Evidence (PubMed): 11353842
Next: step 4, step 6

Step 4: Gene expression
Product: uPA (PLAU)
Location: cytoplasm
Activated by: FGFR-FGF2 complex
Inhibitors (-): PI3K {active, form 1}
Where:
  FGFR-FGF2 complex = any of FGFR1b/FGF2, FGFR1c/FGF2, FGFR3c/FGF2, FGFR4/FGF2, FGFR2c/FGF2
Evidence (PubMed): 1380001, 8940113, 12370824
Next: step 5

Step 5: Transport
Equation: uPA (PLAU) [cytoplasm] -> uPA (PLAU) [cell leading edge]
Enzyme or catalyst: FGFR-FGF2 complex
Evidence (PubMed): 9707175

Step 6
Equation: PI-4-5-P2 -> PI-3-4-5-P3 [plasma membrane]
Enzyme or catalyst: PI3K {active, form 1}
Evidence (PubMed): 11353842
Next: step 7

Step 7: Transport with reaction
Equation: Akt1 [cytoplasm] -> Akt1 {active, O-phospho-L-threonine at 308, O-phospho-L-serine at 473} [plasma membrane]
Enzyme or catalyst: PDK1 (PDPK1) {active, O-phospho-L-serine at 241} | PI-3-4-5-P3 [plasma membrane]
Evidence (PubMed): 14666721, 11241670

Step 8: Complex assembly
Equation: Sprouty2 (SPRY2) + FGFR/FGF/Syndecan-2/FRS2 {active} -> FGFR/FGF/Syndecan-2/FRS2/Sprouty2 {inactive}
Enzyme or catalyst: Src {O4'-phospho-L-tyrosine at 419} [plasma membrane]
Where:
  FGFR/FGF/Syndecan-2/FRS2/Sprouty2 {inactive} = complex of 2 FGFR (FGFR3), Sprouty2 (SPRY2) {O4'-phospho-L-tyrosine at 55}, 2 FGF (FGFR2), Frs2 {O4'-phospho-L-tyrosine}, Syndecan-2 (SDC2)
Evidence (PubMed): 16893902, 15564375
Next: step 9, step 11

Step 9: Complex assembly
Equation: Grb2 [cytoplasm] + FGFR/FGF/Syndecan-2/FRS2/Sprouty2 {inactive} + SOS1 [cytoplasm] + SHC (SHC1) + FGFR/FGF/Syndecan-2/FRS2 {active} -> FGFR/FGF/Syndecan-2/FRS2/Sprouty2/Grb2 {inactive} + GRB2/SOS1/SHC/FRS2/FGFR/FGF/Syndecan-2 {active}
Where:
  FGFR/FGF/Syndecan-2/FRS2/Sprouty2/Grb2 {inactive} = complex of 2 FGFR (FGFR3), Sprouty2 (SPRY2) {O4'-phospho-L-tyrosine at 55}, 2 FGF (FGFR2), Frs2 {O4'-phospho-L-tyrosine}, Syndecan-2 (SDC2), Grb2
  GRB2/SOS1/SHC/FRS2/FGFR/FGF/Syndecan-2 {active} = complex of SHC (SHC1) {O4'-phospho-L-tyrosine at 239, O4'-phospho-L-tyrosine at 240, O4'-phospho-L-tyrosine at 317}, 2 FGFR (FGFR3), 2 FGF (FGFR2), Frs2, SOS1, Syndecan-2 (SDC2), Grb2
Evidence (PubMed): 11997436, 16893902
Next: step 10, MAPKKK cascade

Step 10: Complex assembly
Equation: Cbl + GRB2/SOS1/SHC/FRS2/FGFR/FGF/Syndecan-2 {active} -> FGFR/FGF/Syndecan-2/FRS2/Cbl/GRB2/SOS1/SHC {inactive}
Where:
  FGFR/FGF/Syndecan-2/FRS2/Cbl/GRB2/SOS1/SHC {inactive} = complex of SHC (SHC1) {O4'-phospho-L-tyrosine at 239, O4'-phospho-L-tyrosine at 240, O4'-phospho-L-tyrosine at 317}, 2 FGFR (FGFR3), 2 FGF (FGFR2), SOS1, Syndecan-2 (SDC2), Cbl, Frs2 {ubiquitinylated lysine, O4'-phospho-L-tyrosine}, Grb2
Evidence (PubMed): 11997436
Next: degradation

Step 11: Complex assembly
Equation: FGFR/FGF/Syndecan-2/FRS2/Sprouty2 {inactive} + Cbl -> FGFR/FGF/Syndecan-2/FRS2/Sprouty2/Cbl {inactive}
Where:
  FGFR/FGF/Syndecan-2/FRS2/Sprouty2/Cbl {inactive} = complex of 2 FGFR (FGFR3), Sprouty2 (SPRY2) {O4'-phospho-L-tyrosine at 55}, 2 FGF (FGFR2), Frs2 {O4'-phospho-L-tyrosine}, Syndecan-2 (SDC2), Cbl
Evidence (PubMed): 12815057
Next: degradation

Step 12: Complex assembly
Equation: Syndecan-4 (SDC4) + FGFR1-FGF complex [plasma membrane] -> FGFR1-FGF complex/Syndecan-4 [endocytic vesicle]
Where:
  FGFR1-FGF complex = any of FGFR1c-FGF complex, FGFR1b-FGF complex
  FGFR1c-FGF complex = any of FGFR1c/FGF1, FGFR1c/FGF5, FGFR1c/FGF2, FGFR1c/FGF6, FGFR1c/FGF4
  FGFR1b-FGF complex = any of FGFR1b/FGF2, FGFR1b/FGF3, FGFR1b/FGF1, FGFR1b/FGF10
  FGFR1-FGF complex/Syndecan-4 = complex of FGFR1-FGF complex {inactive}, Syndecan-4 (SDC4) {O4'-phospho-L-tyrosine at 330}
  FGFR1-FGF complex {inactive} = any of FGFR1c-FGF complex, FGFR1b-FGF complex
Evidence (PubMed): 22569333
Next: step 14

Step 13: Transport
Equation: E-cadherin (CDH1) [plasma membrane] -> E-cadherin (CDH1) [cytoplasm]
Enzyme or catalyst: p120ctn (CTNND1) | FGFR1-FGF complex [plasma membrane]
Evidence (PubMed): 15509650
Next: step 14, step 19

Step 14
Equation: Erk1-2 -> Erk1-2-active (MAPK3) {active}
Enzyme or catalyst: FGFR1-FGF complex/Syndecan-4 [endocytic vesicle] | FGFR-FGF2 complex
Inhibitors (-): MKP-3 (DUSP6) | E-cadherin (CDH1) [cytoplasm]
Where:
  Erk1-2 = any of Erk1 (MAPK3), Erk2 (MAPK1)
  Erk1-2-active (MAPK3) {active} = any of Erk1 (MAPK3) {active, O-phospho-L-threonine at 201, O4'-phospho-L-tyrosine at 203}, Erk2 (MAPK1) {active, O-phospho-L-threonine at 182, O4'-phospho-L-tyrosine at 184}
Evidence (PubMed): 11432864, 22569333, 21493899, 12110689, 15509650
Next: step 17, step 18, step 15, cell migration

Step 15
Equation: RUNX2 {inactive} -> RUNX2 {active}
Enzyme or catalyst: Erk1-2-active (MAPK3) {active}
Evidence (PubMed): 12110689
Next: step 16

Step 16: Gene expression
Product: Osteocalcin (BGLAP)
Activated by: RUNX2 {active} | FGFR-FGF2 complex
Evidence (PubMed): 12815619, 12110689

Step 17
Equation: p90-RSK 1 (RPS6KA1) {inactive} -> p90-RSK 1 (RPS6KA1) {active, O-phospho-L-threonine at 359, O-phospho-L-serine at 363}
Enzyme or catalyst: Erk1-2-active (MAPK3) {active}
Evidence (PubMed): 14966081

Step 18
Equation: FGFR/FGF/Syndecan-2/FRS2 {active} -> FGFR/FGF/Syndecan-2/FRS2 {inactive}
Enzyme or catalyst: Erk1-2-active (MAPK3) {active}
Where:
  FGFR/FGF/Syndecan-2/FRS2 {inactive} = complex of 2 FGFR (FGFR3), 2 FGF (FGFR2), Syndecan-2 (SDC2), Frs2 {O-phospho-L-threonine, O4'-phospho-L-tyrosine}
Evidence (PubMed): 12419216

Step 19: Transport
Equation: FGFR1-FGF complex [plasma membrane] -> FGFR1-FGF complex [nucleus]
Enzyme or catalyst: MAPK 14 (MAPK14) | p120ctn (CTNND1)
Inhibitors (-): E-cadherin (CDH1) [cytoplasm]
Evidence (PubMed): 18411303, 15509650

Step 20: Transport with reaction
Equation: PLCgamma1 (PLCG1) [cytoplasm] -> PLCgamma1 (PLCG1) {active, O4'-phospho-L-tyrosine at 782, O4'-phospho-L-tyrosine at 1253} [plasma membrane]
Enzyme or catalyst: FGFR/FGF/Syndecan-2 {active}
Evidence (PubMed): 10652257, 1656221
Next: step 21

Step 21
Equation: PI-4-5-P2 -> IP3 + DAG
Enzyme or catalyst: PLCgamma1 (PLCG1) {active, O4'-phospho-L-tyrosine at 782, O4'-phospho-L-tyrosine at 1253} [plasma membrane]
Next: step 22, MAPKKK cascade

Step 22: Transport
Equation: Ca2+ -> Ca2+ [cytoplasm]
Enzyme or catalyst: IP3

Step 23
Equation: FGFR1 -> FGFR1 (cleaved) [cytoplasm]
Enzyme or catalyst: Granzyme B (GZMB)
Activated by: the process Ligand binding
Evidence (PubMed): 22665522
Next: step 24

Step 24: Transport
Equation: FGFR1 (cleaved) [cytoplasm] -> FGFR1 (cleaved) [nucleus]
Evidence (PubMed): 22665522

Step 25: Complex assembly
Equation: N-cadherin (CDH2) + FGFR-FGF2 complex -> FGFR-FGF2 complex/N-cadherin
Where:
  FGFR-FGF2 complex/N-cadherin = complex of FGFR-FGF2 complex, N-cadherin (CDH2)
Evidence (PubMed): 17005551, 16857743, 12398894
Next: step 26, negative regulation of receptor internalization

Step 26: Gene expression
Product: MMP9
Location: extracellular region
Activated by: FGFR-FGF2 complex/N-cadherin
Evidence (PubMed): 17409417, 17005551, 12398894

Step 27: Complex assembly
Equation: Grb2 [cytoplasm] + PAK4 + FGFR2b/FGF1 -> FGFR2b/FGF1/PAK4/GRB2
Where:
  FGFR2b/FGF1 = complex of FGFR2b, FGF1
  FGFR2b/FGF1/PAK4/GRB2 = complex of PAK4 (SSH1), FGFR2b {O4'-phospho-L-tyrosine at 542, O4'-phospho-L-tyrosine at 543}, Grb2, FGF1
Evidence (PubMed): 12529371
Next: negative regulation of apoptosis

Step 28: Complex assembly
Equation: FGFR3-FGF complex + Pyk2 (PTK2B) [cytoplasm] + SHP2 (PTPN11) [cytoplasm] -> PYK2/SHP2 [cytoplasm] + FGFR3-FGF complex/Pyk2
Where:
  FGFR3-FGF complex = any of FGFR3c-FGF complex, FGFR3bFGFR3c-FGF complex
  FGFR3c-FGF complex = any of FGFR3c/FGF4, FGFR3c/FGF18, FGFR3c/FGF8, FGFR3c/FGF17, FGFR3c/FGF1, FGFR3c/FGF2, FGFR3c/FGF9, FGFR3c/FGF23
  FGFR3c/FGF23 = complex of FGFR3c, FGF23
  PYK2/SHP2 = complex of SHP2 (PTPN11), Pyk2 (PTK2B)
  FGFR3-FGF complex/Pyk2 = complex of FGFR3-FGF complex, Pyk2 (PTK2B) {O4'-phospho-L-tyrosine}
Evidence (PubMed): 15105428
Next: step 29

Step 29: Complex assembly
Equation: 2 STAT5B [cytoplasm] -> STAT5B (dimer) {active, form 2}
Enzyme or catalyst: FGFR3-FGF complex/Pyk2
Where:
  STAT5B (dimer) {active, form 2} = complex of 2 STAT5B {active, O4'-phospho-L-tyrosine at 699}
Evidence (PubMed): 15105428

Step 30: Complex assembly
Equation: Sef (IL17RD) + FGFR1-FGF complex [plasma membrane] -> FGFR1-FGF complex/Sef [endocytic vesicle]
Where:
  FGFR1-FGF complex/Sef = complex of FGFR1-FGF complex {inactive}, Sef (IL17RD) {O4'-phospho-L-tyrosine at 330}
Evidence (PubMed): 12604616, 17266935
Next: MAPKKK cascade

Step 31
Equation: FGFR3c -> FGFR3c (cleaved) [cytoplasm]
Enzyme or catalyst: gamma secretase
Activated by: the process Ligand binding
Where:
  gamma secretase = complex of PS1 (PSEN1)
Evidence (PubMed): 21865593
Next: step 32

Step 32: Transport
Equation: FGFR3c (cleaved) [cytoplasm] -> FGFR3c (cleaved) [nucleus]
Evidence (PubMed): 21865593

Step 33: Complex assembly
Equation: Src [plasma membrane] + Cortactin (CTTN) + FGFR1-FGF complex [plasma membrane] -> FGFR1-FGF complex/Src/Cortactin
Activated by: the process senescence
Where:
  FGFR1-FGF complex/Src/Cortactin = complex of FGFR1-FGF complex, Cortactin (CTTN), Src
Evidence (PubMed): 8707855
Next: cell migration

Step 34
Equation: CAMKIIA (CAMK2A) {inactive} -> CAMKIIA (CAMK2A) {active, O-phospho-L-threonine at 286}
Enzyme or catalyst: Ca2+ [cytoplasm]
Next: cytoskeleton organization

Step 35: Complex assembly
Equation: NCAM (NCAM1) + FGFR4-FGF complex -> FGFR4-FGF complex/NCAM
Where:
  FGFR4-FGF complex = any of FGFR4/FGF17, FGFR4/FGF4, FGFR4/FGF16, FGFR4/FGF6, FGFR4/FGF19, FGFR4/FGF1, FGFR4/FGF18, FGFR4/FGF9, FGFR4/FGF2, FGFR4/FGF8
  FGFR4/FGF19 = complex of FGF19, FGFR4
  FGFR4-FGF complex/NCAM = complex of FGFR4-FGF complex, NCAM (NCAM1)
Evidence (PubMed): 11433297

Step 36: Complex assembly
Equation: Klotho + FGFR3c/FGF23 -> FGFR3c/FGF23/Klotho
Where:
  FGFR3c/FGF23/Klotho = complex of Klotho, FGFR3c, FGF23
Evidence (PubMed): 17623664, 16436388

Step 37: Complex assembly
Equation: FGFR1 + NCAM (NCAM1) -> FGFR1/NCAM
Inhibitors (-): ATP
Where:
  FGFR1/NCAM = complex of FGFR1 {active}, NCAM (NCAM1)
Evidence (PubMed): 16709412, 12791257

Step 38: Complex assembly
Equation: beta-Klotho (KLB) + FGFR4/FGF19 -> FGFR4/FGF19/Klotho
Where:
  FGFR4/FGF19/Klotho = complex of FGF19, beta-Klotho (KLB), FGFR4
Evidence (PubMed): 20657013, 17623664, 17627937, 16775459

Step 39: Transport
Equation: uPAR (PLAUR) [cytoplasm] -> uPAR (PLAUR) [cell leading edge]
Enzyme or catalyst: HGF/MET | FGFR-FGF2 complex
Where:
  HGF/MET = complex of MET {active, O-phospho-L-serine at 956, O4'-phospho-L-tyrosine at 1093, O4'-phospho-L-tyrosine at 1230, O4'-phospho-L-tyrosine at 1234, O4'-phospho-L-tyrosine at 1235, O4'-phospho-L-tyrosine at 1313, O4'-phospho-L-tyrosine at 1349, O4'-phospho-L-tyrosine at 1356, O4'-phospho-L-tyrosine at 1365}, HGF
Evidence (PubMed): 9707175

Step 40: Transport with reaction
Equation: STAT1 [cytoplasm] -> STAT1 {active} [nucleus]
Enzyme or catalyst: FGFR/FGF/Syndecan-2 {active}
Evidence (PubMed): 10918587, 17311277

Step 41
Equation: JUN/FOS {inactive} -> JUN/FOS {active, form 2}
Location: nucleus
Enzyme or catalyst: FGFR/FGF/Syndecan-2 {active}
Where:
  JUN/FOS {inactive} = complex of Jun, Fos
  JUN/FOS {active, form 2} = complex of Jun, Fos
Evidence (PubMed): 12815619

Step 42: Gene expression
Product: Osteopontin (SPP1)
Activated by: FGFR/FGF/Syndecan-2 {active}
Evidence (PubMed): 12815619

Step 43: Transport with reaction
Equation: STAT3 [cytoplasm] -> STAT3 {active} [nucleus]
Enzyme or catalyst: FGFR/FGF/Syndecan-2 {active}
Evidence (PubMed): 10918587

Step 44: Complex assembly
Equation: FGFR2 + NCAM (NCAM1) -> FGFR2/NCAM
Inhibitors (-): ATP
Where:
  FGFR2/NCAM = complex of FGFR2, NCAM (NCAM1)
Evidence (PubMed): 16709412

Members (55): AKT1, BGLAP, CAMK2A, CBL, CDH1, CDH2, CTNND1, CTTN, DUSP6, FGF1, FGF19, FGF23, FGFR1, FGFR2, FGFR3, FGFR4, FOS, FRS2, GAB1, GRB2, GZMB, HGF, IL17RD, JUN, KL, KLB, MAPK1, MAPK14, MAPK3, MET, MMP9, NCAM1, PAK4, PDPK1, PIK3CA, PIK3R1, PLAU, PLAUR, PLCG1, PSEN1, PTK2B, PTPN11, RPS6KA1, RUNX2, SDC2, SDC4, SHC1, SOS1, SPP1, SPRY2, SRC, SSH1, STAT1, STAT3, STAT5B